Reaction: a 1,2-diacyl-3-O-(beta-D-glucopyranosyl)-sn-glycerol = a 1,2-diacyl-3-O-(beta-D-galactosyl)-sn-glycerol
Mass and charge balanced.
Compounds:
- a 1,2-diacyl-3-O-(beta-D-glucopyranosyl)-sn-glycerol (MNXM726129; chebi:75799), C11H16O10*2, charge 0, SMILES [*]C(=O)OC[C@H](CO[C@@H]1O[C@H](CO)[C@@H](O)[C@H](O)[C@H]1O)OC([*])=O
- a 1,2-diacyl-3-O-(beta-D-galactosyl)-sn-glycerol (MNXM741362; chebi:17615), C11H16O10*2, charge 0, SMILES [*]C(=O)OC[C@H](CO[C@@H]1O[C@H](CO)[C@H](O)[C@H](O)[C@H]1O)OC([*])=O

The same reaction in each source database:
- Rhea: a 1,2-diacyl-3-O-(beta-D-glucopyranosyl)-sn-glycerol = a 1,2-diacyl-3-O-(beta-D-galactosyl)-sn-glycerol

Names: monoglucosyldiacylglycerol epimerase
EC numbers: 5.1.3.34 (monoglucosyldiacylglycerol epimerase)
Source identifiers: Rhea 46928
MetaNetX MNXR168964
